Pathway figure: Graphic representation of the signaling axis linking cAMP to PD-L1 expression
Paper: Regulation of PD-L1 expression is a novel facet of cyclic-AMP-mediated immunosuppression. Binu Sasi, et al. Leukemia. ;35(7):1990-2001. PMC8187478, F6

Caption: Increased intra-cellular levels of cAMP via PKA-CREB transcriptionally activates the IL-10, IL-8 and IL-6 genes. Secretion of these cytokines engage their receptors in an autocrine fashion, leading to JAK activation and STAT phosphorylation. Phosphorylated STATs bind to and activate the PD-L1 promoter, induce PD-L1 transcription and its cell surface expression. Physiologic stimuli and pharmacological agents that impinge on this pathway are also shown.
